progesterone 11alpha-monooxygenase
Rhea reaction RHEA:86095

Enzyme classification: EC 1.14.14.197, progesterone 11alpha-monooxygenase
Equation: androst-4-ene-3,17-dione + reduced [NADPH--hemoprotein reductase] + O2 = 11alpha-hydroxyandrost-4-ene-3,17-dione + oxidized [NADPH--hemoprotein reductase] + H2O + H(+)
Left side:
- androst-4-ene-3,17-dione: CHEBI:16422; formula C19H26O2, charge 0; SMILES C[C@]12CCC(=O)C=C1CC[C@@H]1[C@@H]2CC[C@]2(C)C(=O)CC[C@@H]12
- reduced [NADPH--hemoprotein reductase]: GENERIC:11964; reactive part FMNH2 (CHEBI:57618)
- O2 [dioxygen]: CHEBI:15379; formula O2, charge 0; SMILES O=O
Right side:
- 11alpha-hydroxyandrost-4-ene-3,17-dione [11α-hydroxyandrost-4-ene-3,17-dione]: CHEBI:235536; formula C19H26O3, charge 0; SMILES C[C@]12CCC(=O)C=C1CC[C@@H]1[C@@H]2[C@H](O)C[C@]2(C)C(=O)CC[C@@H]12
- oxidized [NADPH--hemoprotein reductase]: GENERIC:11965; reactive part FMN (CHEBI:58210)
- H2O [water]: CHEBI:15377; formula H2O, charge 0; SMILES O
- H(+) [hydron]: CHEBI:15378; formula H, charge 1; SMILES [H+]
Reaction SMILES (left to right): [H][C@@]12CCC3=CC(=O)CC[C@]3(C)[C@@]1([H])CC[C@]1(C)C(=O)CC[C@@]21[H].CC1=C(C)C=C2C(=C1)NC1=C(NC(=O)NC1=O)N2C[C@H](O)[C@H](O)[C@H](O)COP(=O)([O-])[O-].O=O>>[H][C@@]12CCC3=CC(=O)CC[C@]3(C)[C@@]1([H])[C@H](O)C[C@]1(C)C(=O)CC[C@@]21[H].CC1=C(C)C=C2C(=C1)/N=C1/C(=O)[N-]C(=O)N=C1N2C[C@H](O)[C@H](O)[C@H](O)COP(=O)([O-])[O-].[H]O[H].[H+]
Status: approved, chemically balanced.
Specific form of: a steroid + reduced [NADPH--hemoprotein reductase] + O2 = a 11alpha-hydroxy steroid + oxidized [NADPH--hemoprotein reductase] + H2O + H(+) (RHEA:86087)

Literature: PMID:39766209
